ZNF746
Type: protein
Organism: Homo sapiens
Identifier: Q6NUN9
Protein name: Zinc finger protein 746

Curated causal relations that act on it:
ABL1 (Tyrosine-protein kinase ABL1) up-regulates the activity of ZNF746 by phosphorylation at Tyr137 (ETLVSLDyAISKPEV).
  Evidence (PMID 34581802; Homo sapiens, SH-SY5Y cell): C-Abl-mediated phosphorylation of PARIS at Y137 (within the Krüppel-associated box domain) drives its association with KAP1 and the repression of genes with diverse functions in pathways such as chromatin remodelling and p53-dependent cell death.

PINK1 (Serine/threonine-protein kinase PINK1, mitochondrial) up-regulates the activity of ZNF746 by phosphorylation at Ser613 (APPDPFKsPASKGPL), Ser322 (QATRFFPsPAQEGAW).
  Evidence (PMID 32169097; Homo sapiens): PINK1 directly phosphorylates PARIS at S322 and S613, priming it for ubiquitination by Parkin, which interacts with the C-terminus zinc finger of PARIS and tags it for destruction [ xref – xref , xref ]. Thus, by tagging PARIS for destruction, PINK1/Parkin drive the generation of new mitochondria by increasing PGC-1α levels (Fig. 1d).

PINK1 (Serine/threonine-protein kinase PINK1, mitochondrial) destabilizes ZNF746 by phosphorylation at Ser613 (APPDPFKsPASKGPL), Ser322 (QATRFFPsPAQEGAW).
  Evidence (PMID 28122242; Homo sapiens, SH-SY5Y cell): PINK1 is required for Parkin ubiquitination and degradation of PARIS. PINK1 interacts with and phosphorylates serines 322 and 613 of PARIS to control its ubiquitination and clearance by parkin.

PRKN (E3 ubiquitin-protein ligase parkin) destabilizes ZNF746 by polyubiquitination.
  Evidence (PMID 21376232; Homo sapiens, SH-SY5Y cell): . Parkin ubiquitinates and regulates the ubiquitin proteasomal degradation of PARIS

PRKN (E3 ubiquitin-protein ligase parkin) destabilizes ZNF746 by ubiquitination.
  Evidence (PMID 28122242; Homo sapiens, SH-SY5Y cell): PINK1 is required for Parkin ubiquitination and degradation of PARIS. PINK1 interacts with and phosphorylates serines 322 and 613 of PARIS to control its ubiquitination and clearance by parkin.